Reaction: 2,5-diamino-6-hydroxy-4-(5-phosphoribosylamino)-pyrimidine + H(+) + H2O = 5-Amino-6--5-phosphoribosylaminouracil + NH4(+)
Mass and charge balanced.

The same reaction in each source database:
- ModelSEED: H2O + H+ + 2,5-Diamino-6-(5'-phosphoribosylamino)-4-pyrimidineone = NH3 + 5-Amino-6--5-phosphoribosylaminouracil

Names: 2,5-Diamino-6-hydroxy-4-(5-phosphoribosylamino)-pyrimidine 2-aminohydrolase; 2,5-diamino-6-hydroxy-4-(5-phospho-D-ribosylamino)pyrimidine 2-aminohydrolase; 2,5-diamino-6-hydroxy-4-(5-phosphoribosylamino)pyrimidine 2-aminohydrolase; 2-aminohydrolase; 5-amino-6-(5-phosphoribosylamino)uracil reductase; R03459; diaminohydroxyphosphoribosylaminopryrimidine deaminase (25drapp); diaminohydroxyphosphoribosylaminopyrimidine deaminase; diaminohydroxyphosphoribosylaminopyrimidine deaminase (riboflavin-specific deaminase); diaminohydroxyphosphoribosylaminopyrimidinedeaminase; DHPPDA2; RIBOFLAVINSYNDEAM-RXN.d; R_DHPAH
EC numbers: 3.5.4.26 (diaminohydroxyphosphoribosylaminopyrimidine deaminase)
Source identifiers: ModelSEED rxn02475, ModelSEED rxn30012, ModelSEED rxn32932, ModelSEED rxn35473
MetaNetX MNXR198552
